Pathway: L-threonine biosynthesis
Organism: Staphylococcus aureus (strain COL)

Class: Amino-acid biosynthesis

Sub-pathway: L-threonine from L-aspartate
Step 4 of 5: Homoserine kinase, gene thrB (SACOL1364), UniProt Q5HG90, EC 2.7.1.39
  L-homoserine + ATP = O-phospho-L-homoserine + ADP + H(+) [RHEA:13985]
  Location: Cytoplasm
  Function: Catalyzes the ATP-dependent phosphorylation of L-homoserine to L-homoserine phosphate.
  Evidence for the pathway: by sequence model
